Pathway: propanoate degradation
Organism: Aeropyrum pernix (strain ATCC 700893 / DSM 11879 / JCM 9820 / NBRC 100138 / K1)

Class: Organic acid metabolism

Member: 2-methylisocitrate lyase, gene prpB (APE_0222.1), UniProt Q9YFM7, EC 4.1.3.30
  (2S,3R)-3-hydroxybutane-1,2,3-tricarboxylate = pyruvate + succinate [RHEA:16809]
  Cofactors: Mg(2+)
  Function: Involved in the catabolism of short chain fatty acids (SCFA) via the 2-methylcitrate cycle I (propionate degradation route). Catalyzes the thermodynamically favored C-C bond cleavage of (2R,3S)-2-methylisocitrate to yield pyruvate and succinate via an alpha-carboxy-carbanion intermediate.
  Evidence for the pathway: by sequence model
